Category: Pyruvate Dehydrogenase Complex Deficiency Disease, Neonatal
Organism: Homo sapiens
Source: DisGeNet, disease

Members (2):
1. PDHA1, PDHB